Glycine biosynthesis in Wigglesworthia glossinidia brevipalpis

Class: Amino-acid biosynthesis

Sub-pathway: glycine from L-serine
Step 1 of 1: Serine hydroxymethyltransferase, gene glyA (WIGBR5010), UniProt Q8D253, EC 2.1.2.1
  (6R)-5,10-methylene-5,6,7,8-tetrahydrofolate + glycine + H2O = (6S)-5,6,7,8-tetrahydrofolate + L-serine [RHEA:15481]
  Cofactors: pyridoxal 5'-phosphate
  Location: Cytoplasm
  Evidence for the pathway: by sequence model
